EC 5.3.1.4: L-arabinose isomerase (BRENDA) (part 4 of 7)
Reaction: L-arabinose = L-ribulose

Protein in Weizmannia coagulans: studied in [Zhou 2012]; A0A191W0D9 [Mei 2016]
Natural substrates and products in Weizmannia coagulans: L-arabinose -> L-ribulose (substrate conversion of 19.4% within 1.5 h) [Zhou 2012]
Substrates and products in Weizmannia coagulans: D-galactose -> D-tagatose [Mei 2016]; L-arabinose -> L-ribulose [Mei 2016]
Metals and ions in Weizmannia coagulans: Ca2+ (poor activator) [Zhou 2012]; Co2+ (the enzyme activity is significantly increased by adding 1 mM Co2+ (2.9fold)) [Zhou 2012]; Mn2+ (best activator for enzymatic activity and thermostability. The enzyme activity is significantly increased by adding 1 mM Mn2+ (4.3fold)) [Zhou 2012]; Co2+ (0.5 mM, 190% of the activity of EDTA-treated enzyme) [Mei 2016]; Mn2+ (0.5 mM, 270% of the activity of EDTA-treated enzyme) [Mei 2016]
Inhibitors (-) in Weizmannia coagulans: Cu2+ (about 5% residual activity at 1 mM Mg2+) [Zhou 2012]; EDTA [Zhou 2012]; Mg2+ (about 80% residual activity at 1 mM Mg2+) [Zhou 2012]; Ni2+ (about 60% residual activity at 1 mM Mg2+) [Zhou 2012]; Zn2+ (about 10% residual activity at 1 mM Mg2+) [Zhou 2012]; EDTA (60% loss of activity) [Mei 2016]
KM in Weizmannia coagulans: 106 mM for L-arabinose (at pH 7.0 and 70°C) [Zhou 2012]; 269.8 mM for L-arabinose (pH 7.5, 60°C) [Mei 2016]; 355.1 mM for D-galactose (pH 7.5, 60°C) [Mei 2016]
kcat in Weizmannia coagulans: 3657 s-1 for L-arabinose (at pH 7.0 and 70°C) [Zhou 2012]
kcat/KM in Weizmannia coagulans: 0.575 mM-1 s-1 for L-arabinose (at pH 7.0 and 70°C) [Zhou 2012]; 0.017 mM-1 s-1 for D-galactose (pH 7.5, 60°C) [Mei 2016]; 0.145 mM-1 s-1 for L-arabinose (pH 7.5, 60°C) [Mei 2016]
Specific activity in Weizmannia coagulans: 1.1 µmol/min/mg (substrate D-galactose, pH 7.5, 60°C) [Mei 2016]; 8 µmol/min/mg (substrate L-arabinose, pH 7.5, 60°C) [Mei 2016]
Subunits in Weizmannia coagulans: x * 56000, SDS-PAGE [Zhou 2012]; x * 53678, calculated from amino acid sequence [Zhou 2012]; x * 55000, SDS-PAGE, x * 53500, calculated from sequence [Mei 2016]
Molecular weight in Weizmannia coagulans: 53678 Da (x * 53678, calculated from amino acid sequence) [Zhou 2012]; 56000 Da (x * 56000, SDS-PAGE) [Zhou 2012]
pH optimum in Weizmannia coagulans: 7 [Zhou 2012]; 7.5 [Mei 2016]
pH range in Weizmannia coagulans: 6-8 (the enzyme retains 90% of its maximum activity at pH 6.0 and shows about 75% activity at pH 8.0. Below pH 6.0 and above pH 8.0 the activity decreases drastically) [Zhou 2012]; 8-9 (more than 90% of maximum activity) [Mei 2016]
Temperature optimum in Weizmannia coagulans: 70 °C [Zhou 2012]; 60 °C [Mei 2016]
Temperature range in Weizmannia coagulans: 30-80 °C (about 20% activity at 30°C, about 50% activity at 40°C, about 80% activity at 60°C, 100% activity at 70°C, about 20% activity at 80°C) [Zhou 2012]; 50-70 °C (more than 85% of maximum activity) [Mei 2016]; 80 °C (above 60% of maximum activity) [Mei 2016]
Thermal stability in Weizmannia coagulans: 50 °C (at 50°C, the enzyme retains 100% of its initial activity after 2 h of incubation. Increasing the temperature (above 50°C) significantly reduces the enzyme stability) [Zhou 2012]
Cloning in Weizmannia coagulans: expressed in Escherichia coli BL21(DE3) cells [Zhou 2012]; expression in Escherichia coli [Mei 2016]
Purification in Weizmannia coagulans: His-tag affinity column chromatography [Zhou 2012]
Application in Weizmannia coagulans: synthesis (under optimal conditions, recombinant Escherichia coli cells expressing AraA can convert 150 g/l and 250 g/l D-galactose to D-tagatose with conversion rates of 32% (32 h) and 27% (48 h)) [Mei 2016]
Names used in Weizmannia coagulans: L-AI [Zhou 2012]; AraA [Mei 2016]

Protein in Thermoanaerobacter mathranii: araA (Q70G56) (araA) [Jorgensen 2004]; studied in [Kim 2004, Liang 2012]
Natural substrates and products in Thermoanaerobacter mathranii: D-galactose -> D-tagatose [Jorgensen 2004, Kim 2004]; L-arabinose -> L-ribulose [Liang 2012]
Substrates and products in Thermoanaerobacter mathranii: D-Fucose -> ? [Jorgensen 2004]; L-arabinose -> L-ribulose [Jorgensen 2004]; D-galactose -> D-tagatose (product: 43.9% yield with immobilized enzyme) [Liang 2012]
Metals and ions in Thermoanaerobacter mathranii: Co2+ (addition of CoSO4 reactivates the enzyme to 45% after inactivation with EDTA) [Jorgensen 2004]; Fe2+ (addition of FeSO4 reactivates the enzyme to 76% after inactivation with EDTA) [Jorgensen 2004]; Mn2+ (addition of MnCl2 reactivates the enzyme to 100% after inactivation with EDTA) [Jorgensen 2004]; Ca2+ (serves as catalyst) [Kim 2004]; Co2+ (improves the enzymatic activity to 121% at 5 mM) [Liang 2012]; Mn2+ (highest activity with Mn2+. The optimum Mn2+ concentration for the free and calcium alginate-immobilized enzyme is 5 mM (132% activity)) [Liang 2012]; not activated by Mg2+, Fe2+, and Ca2+ [Liang 2012]; Zn2+ (improves the enzymatic activity to 115% at 5 mM) [Liang 2012]
Inhibitors (-) in Thermoanaerobacter mathranii: Cu2+ (23% residual activity at 1 mM) [Liang 2012]; Ni2+ (85% residual activity at 1 mM) [Liang 2012]
KM in Thermoanaerobacter mathranii: 80 mM for L-arabinose [Jorgensen 2004]; 120 mM for D-galactose [Jorgensen 2004]; 145 mM for D-fucose [Jorgensen 2004]
Specific activity in Thermoanaerobacter mathranii: 0.055 µmol/min/mg (recovered activity after immobilization of the enzyme) [Jorgensen 2004]; 4 µmol/min/mg (after purification to homogeneity) [Jorgensen 2004]
Subunits in Thermoanaerobacter mathranii: tetramer (4 * 52000, SDS-PAGE, gel filtration) [Jorgensen 2004]; x * 54000, SDS-PAGE [Liang 2012]
Molecular weight in Thermoanaerobacter mathranii: 52000 Da (monomer, SDS-PAGE) [Jorgensen 2004]; 52820 Da (monomer, calculated from amino acid sequence) [Jorgensen 2004]; 220000 Da (gel filtration) [Jorgensen 2004]; 54000 Da (x * 54000, SDS-PAGE) [Liang 2012]
pH optimum in Thermoanaerobacter mathranii: 8 [Jorgensen 2004]; 7.5-8.5 [Kim 2004]; 7.5 (calcium alginate-immobilized enzyme) [Liang 2012]; 8 (free enzyme) [Liang 2012]
pH range in Thermoanaerobacter mathranii: 6.5-9 (the activity of the free enzyme remains about 80% between pH 6.5 and 9.0, while the activity remains above 80% between pH 5.5 and 8.0 in case of the immobilized enzyme) [Liang 2012]
Temperature optimum in Thermoanaerobacter mathranii: 65 °C [Jorgensen 2004]; 60 °C (free enzyme) [Liang 2012]; 75 °C (calcium alginate-immobilized enzyme) [Liang 2012]
Cloning in Thermoanaerobacter mathranii: expression in Escherichia coli [Jorgensen 2004]; expressed in Escherichia coli BL21(DE3) cells [Liang 2012]
Purification in Thermoanaerobacter mathranii: recombinant enzyme purified from Escherichia coli [Jorgensen 2004]; Ni-NTA column chromatography [Liang 2012]
Application in Thermoanaerobacter mathranii: nutrition (the product D-tagatose is currently introduced as a low-calorie bulk sweetener) [Jorgensen 2004]; additionally, tagatose can potentially be used as a prescription drug additive to mask unpleasant tastes, and as a sweetener in toothpaste, mouthwash, and cosmetics such as flavoured lipstick [Kim 2004]; nutrition (there has been industrial interest in the end product D-tagatose as a low-calorie sugar-substituting sweetener) [Kim 2004]
Names used in Thermoanaerobacter mathranii: L-arabinose isomerase [Jorgensen 2004, Kim 2004]; AI [Kim 2004]

Protein in Bacillus subtilis: studied in [Sa-Nogueira 1997, Sa-Nogueira 1988]; araA (P94523) [Kim 2004]; araA (C7F8M0) (gene araA) [Kim 2010a]
Natural substrates and products in Bacillus subtilis: D-galactose -> D-tagatose [Kim 2004]; L-arabinose <=> L-ribulose (L-arabinose isomerase is an intracellular enzyme that catalyzes the reversible isomerization of Larabinose to L-ribulose, a component of the pentose phosphate or the phosphoketolase pathways) [Kim 2010a]; L-arabinose <=> L-ribulose (L-arabinose isomerase is an intracellular enzyme that catalyzes the reversible isomerization of L-arabinose to L-ribulose, a component of the pentose phosphate or the phosphoketolase pathways) [Kim 2010a]; L-ribulose <=> L-arabinose (L-arabinose isomerase is an intracellular enzyme that catalyzes the reversible isomerization of L-arabinose to L-ribulose, a component of the pentose phosphate or the phosphoketolase pathways) [Kim 2010a]
Substrates and products in Bacillus subtilis: L-arabinose -> L-ribulose [Sa-Nogueira 1997, Sa-Nogueira 1988]; L-aldose -> ? [Kim 2010a]; L-arabinose <=> L-ribulose (the enzyme shows high substrate specificity) [Kim 2010a]; no activity with L-ribose, L-xylose, D-galactose, D-mannose, and D-xylose. Wild-type and mutant enzymes, homology modeling and substrate docking analysis, overview [Kim 2010a]
Metals and ions in Bacillus subtilis: Ca2+ (serves as catalyst) [Kim 2004]; Mn2+ (required, 42% activation at 1 mM) [Kim 2010a]; the enzyme is not stimulated by Mg2+, Ca2+, Zn2+, Fe2+, or Ni2+ at 1 mM each, and is unaffected by EDTA at concentrations ranging from 1 to 10 mM [Kim 2010a]
Inhibitors (-) in Bacillus subtilis: Cu2+ [Kim 2010a]
kcat in Bacillus subtilis: 241.7 s-1 for L-ribulose (pH 7.5, 23°C, recombinant His6-tagged wild-type enzyme) [Kim 2010a]; 241.7 s-1 for L-aldose (pH 7.5, 23°C, recombinant His6-tagged wild-type enzyme) [Kim 2010a]
kcat/KM in Bacillus subtilis: 2.02 mM-1 s-1 for L-ribulose (pH 7.5, 23°C, recombinant His6-tagged wild-type enzyme) [Kim 2010a]; 2.02 mM-1 s-1 for L-aldose (pH 7.5, 23°C, recombinant His6-tagged wild-type enzyme) [Kim 2010a]
Specific activity in Bacillus subtilis: 262 µmol/min/mg (purified recombinant enzyme) [Kim 2010a]
Variants in Bacillus subtilis: E305A (site-directed mutagenesis, inactive mutant, structure comparison to the wild-type enzyme) [Kim 2010a]; E305A (site-directed mutagenesis, mutation of the conserved catalytic residue leads to complete loss of catalytic activity, structure comparison to the wild-type enzyme) [Kim 2010a]; E330A (site-directed mutagenesis, inactive mutant, structure comparison to the wild-type enzyme) [Kim 2010a]; E330A (site-directed mutagenesis, mutation of the conserved catalytic residue leads to complete loss of catalytic activity, structure comparison to the wild-type enzyme) [Kim 2010a]; H347A (site-directed mutagenesis, inactive mutant, structure comparison to the wild-type enzyme) [Kim 2010a]; H446A (site-directed mutagenesis, inactive mutant, structure comparison to the wild-type enzyme) [Kim 2010a]
Subunits in Bacillus subtilis: dimer (2 * 56000, recombinant His6-tagged wild-type enzyme, SDS-PAGE) [Kim 2010a]; wild-type and mutant enzymes, homology modeling and substrate docking analysis, overview [Kim 2010a]
Molecular weight in Bacillus subtilis: 56000 Da (2 * 56000, recombinant His6-tagged wild-type enzyme, SDS-PAGE) [Kim 2010a]; 115000 Da (recombinant His6-tagged wild-type enzyme, gel filtration) [Kim 2010a]
pH optimum in Bacillus subtilis: 7.5-8.5 [Kim 2004]; 7.5 [Kim 2010a]
pH range in Bacillus subtilis: 6-9 (31%, 68%, 87%, and 48% of maximum activity at pH 6.0, pH 7.0, pH 8.0, and pH 9.0, respectively) [Kim 2010a]
Temperature optimum in Bacillus subtilis: 32 °C [Kim 2010a]
pI in Bacillus subtilis: 4.9 (isoelectric focusing) [Kim 2010a]
Cloning in Bacillus subtilis: gene araA, DNA and amino acid sequence determination and analysis, His6-tagged wild-type and mutant enzymes in Escherichia coli strain BL21(DE3) [Kim 2010a]
Purification in Bacillus subtilis: recombinant His6-tagged wild-type and mutant enzymes from Escherichia coli strain BL21(DE3) by nickel affinity chromatography [Kim 2010a]
Application in Bacillus subtilis: additionally, tagatose can potentially be used as a prescription drug additive to mask unpleasant tastes, and as a sweetener in toothpaste, mouthwash, and cosmetics such as flavoured lipstick [Kim 2004]; nutrition (there has been industrial interest in the end product D-tagatose as a low-calorie sugar-substituting sweetener) [Kim 2004]
Names used in Bacillus subtilis: AI [Kim 2004]; L-arabinose isomerase [Kim 2004]; L-AI [Kim 2010a]
Organism in Bacillus subtilis: constitutive mutant [Sa-Nogueira 1988]

Protein in Lentilactobacillus parabuchneri: araA (A0A1X1FEU0) [Yuan 2021]
Natural substrates and products in Lentilactobacillus parabuchneri: D-galactose <=> D-tagatose [Yuan 2021]; L-arabinose <=> L-ribulose [Yuan 2021]
Substrates and products in Lentilactobacillus parabuchneri: D-galactose <=> D-tagatose (85% activity compared to L-arabinose) [Yuan 2021]; D-glucose <=> ? (60% activity compared to L-arabinose) [Yuan 2021]; D-Mannose <=> D-Fructose (70% activity compared to L-arabinose) [Yuan 2021]; L-arabinose <=> L-ribulose (best substrate) [Yuan 2021]; single factor optimizations of conversion of D-galactose into D-tagatose, overview [Yuan 2021]
Metals and ions in Lentilactobacillus parabuchneri: Ca2+ (activates at 1-9 mM, best at 3 mM, required) [Yuan 2021]; Fe2+ (activates slightly at 1 mM) [Yuan 2021]; no effect by Mn2+ and Zn2+ at 1 mM [Yuan 2021]; Ni2+ (activates at 1 mM) [Yuan 2021]
Inhibitors (-) in Lentilactobacillus parabuchneri: Co2+ (at 1 mM) [Yuan 2021]; Cu2+ (at 1 mM) [Yuan 2021]; Mg2+ (slight inhibition at 1 mM) [Yuan 2021]
KM in Lentilactobacillus parabuchneri: 4.3 mM for L-arabinose (recombinant enzyme, pH 6.7, 45°C) [Yuan 2021]; 5.4 mM for D-galactose (recombinant enzyme, pH 6.7, 45°C) [Yuan 2021]
kcat in Lentilactobacillus parabuchneri: 0.047 s-1 for D-galactose (recombinant enzyme, pH 6.7, 45°C) [Yuan 2021]; 0.098 s-1 for L-arabinose (recombinant enzyme, pH 6.7, 45°C) [Yuan 2021]
Specific activity in Lentilactobacillus parabuchneri: 15.52 µmol/min/mg (purified recombinant enzyme, pH 6.7, 45°C, substrate D-galactose) [Yuan 2021]
Function in Lentilactobacillus parabuchneri: physiological function (L-arabinose isomerases are intracellular enzymes that mediate the conversion of L-arabinose into L-ribulose and D-galactose into D-tagatose) [Yuan 2021]
Localisation in Lentilactobacillus parabuchneri: intracellular [Yuan 2021]
Variants in Lentilactobacillus parabuchneri: applicability of LPAI for D-tagatose synthesis shown by using whole-cell biocatalyst approach, one-stage biotransformation of D-galactose by Escherichia coli whole cells expressing the enzyme, 39.0 g/l of D-tagatose is produced from 140 g/L of D-galactose under optimum conditions after 50 h, which corresponds to the yield and productivity of 0.28 g/g and 0.78 g/l/h, respectively. Further addition of new cells into the reaction mixture in the second stage produces 54.0 g/l of D-tagatose after 100 h. The D-tagatose total yield and productivity are 0.39 g/g and 0.54 g/l/h, respectively [Yuan 2021]
Subunits in Lentilactobacillus parabuchneri: x * 55000, recombinant enzyme, SDS-PAGE [Yuan 2021]
pH optimum in Lentilactobacillus parabuchneri: 6.7 (recombinant enzyme) [Yuan 2021]
Temperature optimum in Lentilactobacillus parabuchneri: 45 °C (recombinant enzyme) [Yuan 2021]
pH stability in Lentilactobacillus parabuchneri: 6 (purified recombinant enzyme, 45°C, about 55% activity remaining after 25 h) [Yuan 2021]; 6.5 (purified recombinant enzyme, 45°C, about 75% activity remaining after 25 h) [Yuan 2021]; 7 (purified recombinant enzyme, 45°C, about 90% activity remaining after 25 h) [Yuan 2021]; 7.5 (purified recombinant enzyme, 45°C, about 75% activity remaining after 25 h) [Yuan 2021]; 8 (purified recombinant enzyme, 45°C, about 50% activity remaining after 25 h) [Yuan 2021]
Thermal stability in Lentilactobacillus parabuchneri: 40 °C (purified recombinant enzyme, pH 6.7, about 80% activity remaining after 120 min) [Yuan 2021]; 45 °C (purified recombinant enzyme, pH 6.7, about 60% activity remaining after 120 min) [Yuan 2021]; 50 °C (purified recombinant enzyme, pH 6.7, about 60% activity remaining after 120 min) [Yuan 2021]; 60 °C (purified recombinant enzyme, pH 6.7, about 55% activity remaining after 120 min) [Yuan 2021]; 75 °C (purified recombinant enzyme, pH 6.7, about 20% activity remaining after 120 min) [Yuan 2021]
Cloning in Lentilactobacillus parabuchneri: gene araA, cloning from genomic DNA, recombinant expression of His-tagged enzyme in Escherichia coli strain BL21(DE3), method optimization, overview. The recombinant enzyme shows modest activity [Yuan 2021]
Purification in Lentilactobacillus parabuchneri: soluble recombinant enzyme 11.6fold from Escherichia coli strain BL21(DE3) by nickel affinity chromatography [Yuan 2021]
Application in Lentilactobacillus parabuchneri: synthesis (enzyme LPAI from Lactobacillus parabuchneri is a potential candidate for the industrial production of D-tagatose) [Yuan 2021]
Names used in Lentilactobacillus parabuchneri: L-AIS [Yuan 2021]; LPAI [Yuan 2021]
kcat/KM Value [1/(mM*s)] in Lentilactobacillus parabuchneri: 0.0086 (recombinant enzyme, pH 6.7, 45°C) [Yuan 2021]; 0.0229 (recombinant enzyme, pH 6.7, 45°C) [Yuan 2021]

Protein in Thermoanaerobacterium saccharolyticum: K7SW59 [Hung 2014]
Natural substrates and products in Thermoanaerobacterium saccharolyticum: D-fucose <=> D-fuculose (221% activity compared to D-galactose) [Hung 2014]; D-galactose <=> D-tagatose (100% activity) [Hung 2014]; L-arabinose <=> L-ribulose (244% activity compared to D-galactose) [Hung 2014]
Substrates and products in Thermoanaerobacterium saccharolyticum: D-Allose -> ? (9% activity compared to D-galactose) [Hung 2014]; D-rhamnose -> ? (28% activity compared to D-galactose) [Hung 2014]; D-Ribose -> ? (7% activity compared to D-galactose) [Hung 2014]; D-sorbose -> ? (31% activity compared to D-galactose) [Hung 2014]; D-Xylose -> ? (14% activity compared to D-galactose) [Hung 2014]; no activity with D-glucose, D-mannose, and L-fucose [Hung 2014]
Metals and ions in Thermoanaerobacterium saccharolyticum: Co2+ (0.05 mM Co2+, can improve both catalytic activity and thermostability at higher temperatures) [Hung 2014]; Mn2+ (0.1 mM Mn2+,increases activity to 167.3% and can improve both catalytic activity and thermostability at higher temperatures) [Hung 2014]
Inhibitors (-) in Thermoanaerobacterium saccharolyticum: Dulcitol (90% residual activity at 10 mM) [Hung 2014]; erythritol (42% residual activity at 10 mM) [Hung 2014]; L-arabitol (11% residual activity at 10 mM) [Hung 2014]; ribitol (22% residual activity at 10 mM) [Hung 2014]; xylitol (46% residual activity at 10 mM) [Hung 2014]
KM in Thermoanaerobacterium saccharolyticum: 122 mM for D-galactose (in 25 mM Tris-HCl buffer (pH 7.5), at 60°C) [Hung 2014]
kcat in Thermoanaerobacterium saccharolyticum: 4.9 s-1 for D-galactose (in 25 mM Tris-HCl buffer (pH 7.5), at 60°C) [Hung 2014]
kcat/KM in Thermoanaerobacterium saccharolyticum: 0.04 mM-1 s-1 for D-galactose (in 25 mM Tris-HCl buffer (pH 7.5), at 60°C) [Hung 2014]
Subunits in Thermoanaerobacterium saccharolyticum: homotetramer (4 * 55000, recombinant enzyme, SDS-PAGE) [Hung 2014]; homotetramer (4 * 52863, native enzyme, calculated from amino acid sequence) [Hung 2014]; homotetramer (4 * 55343, recombinant enzyme, calculated from amino acid sequence) [Hung 2014]; homotetramer (4 * 55397, recombinant enzyme, MALDI-TOF mass spectrometry) [Hung 2014]
Molecular weight in Thermoanaerobacterium saccharolyticum: 52863 Da (4 * 52863, native enzyme, calculated from amino acid sequence) [Hung 2014]; 55000 Da (4 * 55000, recombinant enzyme, SDS-PAGE) [Hung 2014]; 55343 Da (4 * 55343, recombinant enzyme, calculated from amino acid sequence) [Hung 2014]; 55397 Da (4 * 55397, recombinant enzyme, MALDI-TOF mass spectrometry) [Hung 2014]; 233000 Da (gel filtration) [Hung 2014]
pH optimum in Thermoanaerobacterium saccharolyticum: 7-7.5 [Hung 2014]
pH range in Thermoanaerobacterium saccharolyticum: 5-9.5 (very minimal activity when the pH either drops below 5.0 or increases to above 9.5) [Hung 2014]
Temperature optimum in Thermoanaerobacterium saccharolyticum: 70 °C [Hung 2014]
Temperature range in Thermoanaerobacterium saccharolyticum: 40-80 °C (the activity increases with the increasing temperature (starting with 22% activity at 40°C, 50% activity at 50°C), reaches an optimal activity at 70°C, and then drops with a steep slope down (65% activity at 75°C) to inactivity at 80°C) [Hung 2014]
pH stability in Thermoanaerobacterium saccharolyticum: 5.5-10.5 (remains stable after 24 h. The enzyme activity is fully retained at pH 6.5-9.5 after 6 h with about 70% remaining at pH 5.5 and 10.5) [Hung 2014]
Thermal stability in Thermoanaerobacterium saccharolyticum: 55-75 °C (the activity is fully retained after 2 h incubation at 55-65°C. In the presence of 0.1 mM Mn2+ and 0.05 mM Co2+, the enzyme can remain stable for 2 h during the incubation at 55-65°C, and the half-life of the enzyme is about 150 and 15 min at 70 and 75°C, respectively) [Hung 2014]
Cloning in Thermoanaerobacterium saccharolyticum: expressed in Escherichia coli BL21-CodonPlus (DE3)-RIL cells [Hung 2014]
Purification in Thermoanaerobacterium saccharolyticum: Ni-NTA column chromatography [Hung 2014]
Names used in Thermoanaerobacterium saccharolyticum: AraA [Hung 2014]; L-AI [Hung 2014]

Protein in Enterococcus faecium: studied in [Torres 2014]; A0A1L2F0V9 [de Sousa 2017]
Natural substrates and products in Enterococcus faecium: L-arabinose -> L-ribulose [Torres 2014]
Substrates and products in Enterococcus faecium: D-galactose -> D-tagatose [Torres 2014, de Sousa 2017]; L-arabinose -> L-ribulose [de Sousa 2017]
Inhibitors (-) in Enterococcus faecium: L-arabitol (competitive inhibitor) [Torres 2014]; L-ribitol [Torres 2014]
Ki in Enterococcus faecium: 7.9 mM for L-arabitol (at pH 7.0 and 50°C) [Torres 2014]; 183 mM for L-ribitol (at pH 7.0 and 50°C) [Torres 2014]
KM in Enterococcus faecium: 3-5 mM for D-galactose (at pH 7.0 and 50°C) [Torres 2014]; 42 mM for L-arabinose (at pH 7.0 and 50°C) [Torres 2014]; 71 mM for D-galactose (at pH 7.0 and 40°C) [Torres 2014]; 101 mM for D-galactose (at pH 7.0 and 30°C) [Torres 2014]; 252 mM for D-galactose (N-His-tagged recombinant protein, Michaelis-Menten kinetics, pH 5.6, 50°C) [de Sousa 2017]; 426 mM for D-galactose (C-His-tagged recombinant protein, K0.5 value, cooperative interaction model, pH 5.6, 50°C) [de Sousa 2017]
Specific activity in Enterococcus faecium: 0.25 µmol/min/mg (cell-free extract, at pH 7.0 and 50°C) [Torres 2014]; 180 µmol/min/mg (after 720fold purification, at pH 7.0 and 50°C) [Torres 2014]; 1.86 µmol/min/mg (substrate D-galactose, C-His-tagged recombinant protein, pH 5.6, 50°C) [de Sousa 2017]; 2.77 µmol/min/mg (substrate D-galactose, N-His-tagged recombinant protein, pH 5.6, 50°C) [de Sousa 2017]
Variants in Enterococcus faecium: expression of N- and C-terminal His-tagged protein in Escherichia coli. The C-His-tagged enzyme is preferentially hexameric in solution, whereas the N-His-tagged protein is mainly monomeric. The N-His-tagged variant shows a maximum bioconversion yield of 26% at 50°C for D-tagatose biosynthesis, the C-His-tagged variant is more active and stable at alkaline pH than the N-His-tagged variant [de Sousa 2017]
Subunits in Enterococcus faecium: homotetramer (2 * 48000, SDS-PAGE) [Torres 2014]
Molecular weight in Enterococcus faecium: 48000 Da (2 * 48000, SDS-PAGE) [Torres 2014]; 187000 Da (gel filtration) [Torres 2014]; 28400 Da (plus 129000 and 53000, C-His-tagged recombinant protein, gel filtration) [de Sousa 2017]; 52000 Da (plus 181000 and 311000, N-His-tagged recombinant protein, gel filtration) [de Sousa 2017]; 53000 Da (plus 129000 and 284000, C-His-tagged recombinant protein, gel filtration) [de Sousa 2017]; 129000 Da (plus 284000 and 53000, C-His-tagged recombinant protein, gel filtration) [de Sousa 2017]; 181000 Da (plus 311000 and 52000, N-His-tagged recombinant protein, gel filtration) [de Sousa 2017]; 311000 Da (plus 181000 and 52000, N-His-tagged recombinant protein, gel filtration) [de Sousa 2017]
pH optimum in Enterococcus faecium: 7 (70% of maximal activity at pH 4.5) [Torres 2014]; 5.6 (wild-type, presence of Mn2+) [de Sousa 2017]
Temperature optimum in Enterococcus faecium: 50 °C (activity declines over 60°C) [Torres 2014]; 50 °C (wild-type, presence of Mn2+) [de Sousa 2017]
pI in Enterococcus faecium: 3.8 (isoelectric focusing) [Torres 2014]
pH stability in Enterococcus faecium: 6.5-8.5 (betweem pH 6.0 and 8.5, the enzyme remains stable with maximum stability at pH 7.0-7.5. The stability decreases moderately at alkaline pH. Enzyme retains more than 60% of its activity when incubated 6 h at pH 6.5-8.5) [Torres 2014]
Thermal stability in Enterococcus faecium: 45-70 °C (the enzyme possesses good stability at 45-50°C, with half-life of 10 h at 50°C. The stability strongly decreases in the range 55-70°C) [Torres 2014]
Cloning in Enterococcus faecium: expression in Escherichia coli [de Sousa 2017]
Purification in Enterococcus faecium: ammonium sulfate precipitation, epoxy-activated Sepharose column chromatography, and L-arabitol-agarose column chromatography [Torres 2014]
Names used in Enterococcus faecium: L-AI [Torres 2014]

Protein in Thermotoga neapolitana: 5068 [Kim 2002]; studied in [Kim 2004, Lim 2008]; Escherichia coli cells expressing L-arabinose isomerase [Hong 2007]
Natural substrates and products in Thermotoga neapolitana: D-galactose -> D-tagatose [Kim 2004]
Substrates and products in Thermotoga neapolitana: D-galactose <=> D-tagatose (the conversion equilibrium shifts to more ketone sugar from aldose sugar as the isomerization reaction temperature raises. 68% conversion of D-galactose to D-tagatose at 80°C) [Kim 2002]; L-arabinose -> L-ribulose [Kim 2002, Hong 2007]; D-galactose -> D-tagatose [Hong 2007, Lim 2008]
Metals and ions in Thermotoga neapolitana: Co2+ (divalent cation, maximal activity in presence of both Mn2+ and Co2+) [Kim 2002]; Mn2+ (divalent cation, maximal activity in presence of both Mn2+ and Co2+) [Kim 2002]; Ca2+ (serves as catalyst) [Kim 2004]; Co2+ (1mM for the free enzyme and for the immobilized enzyme in Escherichis coli cells) [Hong 2007]; Mn2+ (1mM for the free enzyme, 10 mM for the immobilized enzyme in Escherichis coli cells) [Hong 2007]
KM in Thermotoga neapolitana: 116 mM for L-arabinose (pH 7.0, 85°C) [Kim 2002]; 250 mM for D-galactose (pH 7.0, 85°C) [Kim 2002]
Subunits in Thermotoga neapolitana: x * 56677, calculation from nucleotide sequence [Kim 2002]
Molecular weight in Thermotoga neapolitana: 56677 Da (x * 56677, calculation from nucleotide sequence) [Kim 2002]
pH optimum in Thermotoga neapolitana: 7 [Kim 2002]; 7.5-8.5 [Kim 2004]; 7 (free enzyme) [Hong 2007]; 7 (immobilized enzyme in Escherichis coli cells) [Hong 2007]
Temperature optimum in Thermotoga neapolitana: 85 °C (L-arabinose and D-galactose isomerization) [Kim 2002]; 85 °C (free enzyme) [Hong 2007]; 90 °C (immobilized enzyme in Escherichis coli cells) [Hong 2007]
pH stability in Thermotoga neapolitana: 5.5-9.5 (immobilized enzyme in Escherichis coli cells, for 7 days at 25°C) [Hong 2007]
Thermal stability in Thermotoga neapolitana: 80 °C (2 h, in absence of metal ions more than 50% loss of activity, in presence of Co2+ and Mn2+ the enzyme retains 80% of its original activity) [Kim 2002]; 90 °C (half-life without metal ions: 70 min, half-life with 1 mM CoCl2 and 1 mM MnCl2: 120 min) [Kim 2002]
Cloning in Thermotoga neapolitana: expression in Escherichia coli [Kim 2002, Lim 2008]; expression in Escherichia coli cells. that are immobilized in calcium alginate beads [Hong 2007]
Purification in Thermotoga neapolitana: expression in Escherichia coli [Kim 2002]
Application in Thermotoga neapolitana: additionally, tagatose can potentially be used as a prescription drug additive to mask unpleasant tastes, and as a sweetener in toothpaste, mouthwash, and cosmetics such as flavoured lipstick [Kim 2004]; nutrition (there has been industrial interest in the end product D-tagatose as a low-calorie sugar-substituting sweetener) [Kim 2004]; food industry (production of D-tagatose as a low-calorie sugar-substituting sweetener, reactor was run for 50 days) [Hong 2007]; synthesis (production of D-tagatose from D-galactose by L-arabinose isomerase immobilized on chitopearl beads. Half-lives of immobilized enzyme at 70°C, 75°C, 80°C, 85°C and 90°C are 388, 106, 54, 36, and 22 h, respectively. With pH control at 7.5, D-tagatose production at 70°C in a stirred tank reactor doubles compared to conditions without pH control) [Lim 2008]
Names used in Thermotoga neapolitana: AI [Kim 2004]; L-arabinose isomerase [Kim 2004, Hong 2007]; D-galactose isomerase [Hong 2007]; L-arabinose aldose-ketose-isomerase [Hong 2007]; TNAI (Thermotoga neapolitana L-arabinose isomerase) [Hong 2007]

References:
[Sa-Nogueira 1997] Sa-Nogueira, I.; Nogueira, T.V.; Soares, S.; de Lencastre, H. The Bacillus subtilis L-arabinose (ara) operon: nucleotide sequence, genetic organization and expression (1997), Microbiology, 143, 957-969.
[Sa-Nogueira 1988] Sa-Nogueira, I.; Paveia, H.; De Lencastre, H. Isolation of constitutive mutants for L-arabinose utilization in Bacillus subtilis (1988), J. Bacteriol., 170, 2855-2857.
[Kim 2002] Kim, B.C.; Lee, Y.H.; Lee, H.S.; Lee, D.W.; Choe, E.A.; Pyun, Y.R. Cloning, expression and characterization of L-arabinose isomerase from Thermotoga neapolitana: bioconversion of D-galactose to D-tagatose using the enzyme (2002), FEMS Microbiol. Lett., 212, 121-126.
[Jorgensen 2004] Jorgensen, F.; Hansen, O.C.; Stougaard, P. Enzymatic conversion of D-galactose to D-tagatose: heterologous expression and characterisation of a thermostable L-arabinose isomerase from Thermoanaerobacter mathranii (2004), Appl. Microbiol. Biotechnol., 64, 816-822.
[Kim 2004] Kim, P. Current studies on biological tagatose production using L-arabinose isomerase: a review and future perspective (2004), Appl. Microbiol. Biotechnol., 65, 243-249.
[Hong 2007] Hong, Y.H.; Lee, D.W.; Lee, S.J.; Choe, E.A.; Kim, S.B.; Lee, Y.H.; Cheigh, C.I.; Pyun, Y.R. Production of D-tagatose at high temperatures using immobilized Escherichia coli cells expressing L-arabinose isomerase from Thermotoga neapolitana (2007), Biotechnol. Lett., 29, 569-574.
[Lim 2008] Lim, B.C.; Kim, H.J.; Oh, D.K. Tagatose production with pH control in a stirred tank reactor containing immobilized L-arabinose from Thermotoga neapolitana (2008), Appl. Biochem. Biotechnol., 149, 245-253.
[Kim 2010a] Kim, J.H.; Prabhu, P.; Jeya, M.; Tiwari, M.K.; Moon, H.J.; Singh, R.K.; Lee, J.K. Characterization of an L-arabinose isomerase from Bacillus subtilis (2010), Appl. Microbiol. Biotechnol., 85, 1839-1847.
[Liang 2012] Liang, M.; Chen, M.; Liu, X.; Zhai, Y.; Liu, X.W.; Zhang, H.; Xiao, M.; Wang, P. Bioconversion of D-galactose to D-tagatose: continuous packed bed reaction with an immobilized thermostable L-arabinose isomerase and efficient purification by selective microbial degradation (2012), Appl. Microbiol. Biotechnol., 93, 1469-1474.
[Hung 2014] Hung, X.; Tseng, W.; Liu, S.; Tzou, W.; Fang, T. Characterization of a thermophilic L-arabinose isomerase from Thermoanaerobacterium saccharolyticum NTOU1 (2014), Biochem. Eng. J., 83, 121-128.
[Torres 2014] Torres, P.; Manzo, R.; Rubiolo, A.; Batista-Viera, F.; Mammarella, E. Purification of an L-arabinose isomerase from Enterococcus faecium DBFIQ E36 employing a biospecific affinity strategy (2014), J. Mol. Catal. B, 102, 99-105.
[Zhou 2012] Zhou, X.; Wu, J.C. Heterologous expression and characterization of Bacillus coagulans L-arabinose isomerase (2012), World J. Microbiol. Biotechnol., 28, 2205-2212.
[Mei 2016] Mei, W.; Wang, L.; Zang, Y.; Zheng, Z.; Ouyang, J. Characterization of an L-arabinose isomerase from Bacillus coagulans NL01 and its application for D-tagatose production (2016), BMC Biotechnol., 16, 55 .
[de Sousa 2017] de Sousa, M.; Manzo, R.M.; Garcia, J.L.; Mammarella, E.J.; Goncalves, L.R.B.; Pessela, B.C. Engineering the L-arabinose isomerase from Enterococcus faecium for D-tagatose synthesis (2017), Molecules, 22, 2164 .
[Yuan 2021] Yuan, J.; Ravikumar, Y.; Zhang, G.; Yun, J.; Zhang, Y.; Zabed, H.; Qi, X. L-arabinose isomerase from Lactobacillus parabuchneri and its whole cell biocatalytic application in D-tagatose biosynthesis from D-galactose (2021), Food Biosci., 41, 101034.